2,3-cyclic oxalyl theronolactone (cpd24092) in ModelSEED biochemistry

formula C6H5O7, charge -1, mass 190.0; SMILES O=C1OC(CO)C(C(=O)[O-])OC1=O; InChIKey NKBSFRFTBUHMJF-UHFFFAOYSA-M

Synonyms: cyclic-2,3-O-oxalyl-L-threonate

MetaCyc CPD-13914

Formed in:
- dehydroascorbate (bicyclic form) => 3 H+ + 2,3-cyclic oxalyl theronolactone (rxn23217)
- O2 + 2 Dehydroascorbate => 2 H+ + 2 2,3-cyclic oxalyl theronolactone (rxn42905)
Consumed in:
- 2,3-cyclic oxalyl theronolactone <=> 3,4-cyclic oxalyl theronolactone (rxn23220)